Ortholog: steroid 17,20-aldolase
KEGG ortholog K29276
Symbol: desA
EC: 4.1.2.68
